# elongation factor 1-alpha
KEGG ortholog K03231
Symbol: EEF1A

Pathways
* Nucleocytoplasmic transport (map03013)
* Legionellosis (map05134)
* Leishmaniasis (map05140)

Diseases
* Early infantile epileptic encephalopathy (H00606)
* Autosomal dominant intellectual developmental disorder (H00773)

Functional classification
* KEGG Orthology (KO) > Brite Hierarchies > Protein families: genetic information processing > Messenger RNA biogenesis
* KEGG Orthology (KO) > Brite Hierarchies > Protein families: genetic information processing > Transfer RNA biogenesis
* KEGG Orthology (KO) > Brite Hierarchies > Protein families: genetic information processing > Translation factors
* KEGG Orthology (KO) > Brite Hierarchies > Protein families: genetic information processing > Membrane trafficking
* KEGG Orthology (KO) > Brite Hierarchies > Protein families: signaling and cellular processes > Exosome
* Messenger RNA biogenesis > Eukaryotic type > mRNA surveillance and transport factors > Factors involved in mRNA localization > Trans-acting binding proteins
* Transfer RNA biogenesis > Eukaryotic type > tRNA transport factors > tRNA export factors
* Translation factors > Eukaryotic type > Elongation factors
* Membrane trafficking > Autophagy > Chaperone mediated autophagy (CMA) > Other CMA associated proteins
* Exosome > Exosomal proteins > Proteins found in most exosomes

Genes in model organisms
* Homo sapiens (human): EEF1A1, EEF1A2
* Mus musculus (house mouse): Eef1a1, Eef1a2
* Drosophila melanogaster (fruit fly): eEF1alpha2, eEF1alpha1
* Caenorhabditis elegans (nematode): eef-1A.1, eef-1A.2
* Saccharomyces cerevisiae (budding yeast): TEF2, TEF1
* Arabidopsis thaliana (thale cress): AT1G07920, AT1G07930, AT1G07940, AT1G35550, AT5G60390
* Rattus norvegicus (rat): Eef1a1l1, Eef1a1l2, Eef1a1, Eef1a2
* Danio rerio (zebrafish): eef1a1b, eef1a1l1, eef1a1a, eef1a1l3, eef1a2, eef1a1l2
* Schizosaccharomyces pombe (fission yeast): tef101, tef103, tef102
* Oryza sativa japonica (Japanese rice): REFA1, 4331811, 4331812, 4331813

Cross-references
* GO: 0003746

References
* Grosshans H et al. An aminoacylation-dependent nuclear tRNA export pathway in yeast. Genes Dev 14:830-40 (2000) doi:10.1101/gad.14.7.830
* Maruyama T et al. Txk, a member of the non-receptor tyrosine kinase of the Tec family, forms a complex with poly(ADP-ribose) polymerase 1 and elongation factor 1alpha and regulates interferon-gamma gene transcription in Th1 cells. Clin Exp Immunol 147:164-75 (2007) doi:10.1111/j.1365-2249.2006.03249.x
